Solute carrier family 70, cyclin and CBS domain divalent metal cation transport mediators
Organism: Homo sapiens
Source: HGNC, mainclass

Members (4):
- CNNM1, CNNM2, CNNM3, CNNM4